MNXR168035: reaction in the MetaNetX namespace

Reaction: propanoate + H(+) + 1-O-hexadecyl-sn-glycero-3-phosphocholine = 1-O-hexadecyl-2-propanoyl-sn-glycero-3-phosphocholine + H2O
Mass and charge balanced.
Compounds:
- propanoate (MNXM1094052; chebi:17272), C3H5O2, charge -1, SMILES CCC(=O)[O-]
- H(+) (MNXM1; mnx:PROTON), H, charge 1, SMILES [H+]
- 1-O-hexadecyl-sn-glycero-3-phosphocholine (MNXM60417; chebi:64496), C24H52NO6P, charge 0, SMILES CCCCCCCCCCCCCCCCOC[C@@H](O)COP(=O)([O-])OCC[N+](C)(C)C
- 1-O-hexadecyl-2-propanoyl-sn-glycero-3-phosphocholine (MNXM70825; chebi:78367), C27H56NO7P, charge 0, SMILES CCCCCCCCCCCCCCCCOC[C@H](COP(=O)([O-])OCC[N+](C)(C)C)OC(=O)CC
- H2O (WATER; mnx:WATER), H2O, charge 0, SMILES [H]O[H]

The same reaction in each source database:
- Rhea 41688: 1-O-hexadecyl-2-propanoyl-sn-glycero-3-phosphocholine + H2O = 1-O-hexadecyl-sn-glycero-3-phosphocholine + propanoate + H(+)
